MNXR106682: N-amidino-L-aspartate amidinohydrolase

Reaction: urea + L-aspartate = N-amidino-L-aspartate + H2O
Mass and charge balanced.
Compounds:
- urea (MNXM117; chebi:16199), CH4N2O, charge 0, SMILES [H]N([H])C(=O)N([H])[H]
- L-aspartate (MNXM1364497; chebi:29991), C4H6NO4, charge -1, SMILES [NH3+][C@@H](CC(=O)[O-])C(=O)[O-]
- N-amidino-L-aspartate (MNXM4057; chebi:58005), C5H8N3O4, charge -1, SMILES NC(=[NH2+])N[C@@H](CC(=O)[O-])C(=O)[O-]
- H2O (WATER; mnx:WATER), H2O, charge 0, SMILES [H]O[H]
EC numbers: 3.5.3.14 (amidinoaspartase)

The same reaction in each source database:
- KEGG R00777 (N-amidino-L-aspartate amidinohydrolase): N-Amidino-L-aspartate + H2O <=> L-Aspartate + Urea
- MetaCyc AMIDINOASPARTASE-RXN: H2O + N-amidino-L-aspartate = urea + L-aspartate
- Rhea 14849: N-amidino-L-aspartate + H2O = urea + L-aspartate
- ModelSEED rxn00563 (N-Amidino-L-aspartate amidinohydrolase; N-amidino-L-aspartate amidinohydrolase; R00777; amidinoaspartase; amidinoaspartic amidinohydrolase): H2O + N-Amidino-L-aspartate = L-Aspartate + Urea
